# CD8A-LCK complex

Organism: Homo sapiens

## Subunits
T-cell surface glycoprotein CD8 alpha chain (CD8A, UniProt P01732). Identifies cytotoxic/suppressor T-cells that interact with MHC class I bearing targets. CD8 is thought to play a role in the process of T-cell mediated killing. CD8 alpha chains binds to class I MHC molecules alpha-3 domains.
Tyrosine-protein kinase Lck (LCK, UniProt P06239), EC 2.7.10.2. Tyrosine kinase that plays an essential role for the selection and maturation of developing T-cell in the thymus and in mature T-cell function. Is constitutively associated with the cytoplasmic portions of the CD4 and CD8 surface receptors and plays a key role in T-cell antigen receptor(TCR)-linked signal transduction pathways. Association of the TCR with a peptide antigen-bound MHC complex facilitates the interaction of CD4 and CD8 with MHC class II and class I molecules, respectively, and thereby recruits the associated LCK to the vicinity of the TCR/CD3 complex. LCK then phosphorylates tyrosines residues within the immunoreceptor tyrosines-based activation motifs (ITAMs) in the cytoplasmic tails of the TCRgamma chains and CD3 subunits, initiating the TCR/CD3 signaling pathway. In addition, contributes to signaling by other receptor molecules. Associates directly with the cytoplasmic tail of CD2, and upon engagement of the CD2 molecule, LCK undergoes hyperphosphorylation and activation. Also plays a role in the IL2 receptor-linked signaling pathway that controls T-cell proliferative response. Binding of IL2 to its receptor results in increased activity of LCK. Is expressed at all stages of thymocyte development and is required for the regulation of maturation events that are governed by both pre-TCR and mature alpha beta TCR